Pathway: mRNA capping
Organism: Acanthamoeba polyphaga mimivirus (APMV)

Class: mRNA processing

Member: Probable mRNA-capping enzyme, gene MIMI_R382, UniProt Q5UQX1, EC 3.6.1.74, 2.7.7.50, 2.1.1.56
  a 5'-end triphospho-ribonucleoside in mRNA + H2O => a 5'-end diphospho-ribonucleoside in mRNA + phosphate + H(+) [RHEA:67004]
  a 5'-end diphospho-ribonucleoside in mRNA + GTP + H(+) = a 5'-end (5'-triphosphoguanosine)-ribonucleoside in mRNA + diphosphate [RHEA:67012]
  a 5'-end (5'-triphosphoguanosine)-ribonucleoside in mRNA + S-adenosyl-L-methionine = a 5'-end (N(7)-methyl 5'-triphosphoguanosine)-ribonucleoside in mRNA + S-adenosyl-L-homocysteine [RHEA:67008]
  Location: Virion
